CBR1 (Carbonyl reductase [NADPH] 1, Q28960), Sus scrofa

Lipid metabolism enzyme curated in SwissLipids (SLP:000001473). Curated reactions: 1.

- prostaglandin E2 + NADPH + H(+) => prostaglandin F2alpha + NADP(+) [RHEA:24510]